micrococcin P1 biosynthetic gene cluster from Macrococcus caseolyticus (MIBiG BGC0000607)

Organism: Macrococcus caseolyticus (NCBI taxon 69966)
Biosynthetic class: ribosomal, RiPP (RiPP type Thiopeptide)
Locus: KM613043.1
Annotation: completeness unknown, quality questionable.

Compounds
- micrococcin P1: C48H49N13O9S6, 1143.2100 Da; SMILES C/C=C/1\C2=NC(=CS2)C(=O)NC(C3=NC(=CS3)C(=O)NC(C4=NC(=CS4)C5=C(C=CC(=N5)C6=NC(=CS6)C7=NC(=CS7)C(=O)N/C(=C/C)/C(=O)NCC(C)O)C8=NC(=CS8)C(=O)NC(C(=O)N1)C(C)O)C(C)O)C(C)C; bioactivity: antibacterial; database ids pubchem:6446886

Genes, in cluster order
- AIU53928.1 (188 aa, + strand): putative integrase. predicted role: other
- AIU53929.1 (297 aa, - strand): Hypothetical protein
- AIU53930.1 (417 aa, + strand): putative integrase. predicted role: other
- AIU53931.1 (255 aa, + strand): putative ATPase. predicted role: other
- AIU53932.1 (194 aa, + strand): putative transposase. predicted role: other
- AIU53933.1 (123 aa, + strand): Hypothetical protein
- AIU53934.1 (64 aa, + strand): Hypothetical protein
- AIU53935.1 (206 aa, + strand): Hypothetical protein
- AIU53936.1 (499 aa, - strand): putative plasmid replication-associated protein
- AIU53937.1 (263 aa, + strand): putative plasmid replication-associated protein. predicted role: other
- AIU53938.1 (66 aa, + strand): putative plasmid replication-associated protein
- AIU53939.1 (72 aa, + strand): putative transposase
- tclE (AIU53942.1; 49 aa, + strand): TclE
- tclS (AIU53941.1; 223 aa, - strand): TclS
- AIU53940.1 (159 aa, - strand): Hypothetical protein
- tclQ (AIU53943.1; 140 aa, - strand): TclQ
- tclI (AIU53944.1; 242 aa, + strand): TcI. predicted role: biosynthetic; domains Heterocycloanthracin_C_RRE
- tclJ (AIU53945.1; 563 aa, + strand): TclJ. predicted role: biosynthetic; domains YcaO
- tclK (AIU53946.1; 843 aa, + strand): TclK
- tclL (AIU53947.1; 267 aa, + strand): TclL. predicted role: biosynthetic; domains Lant_dehydr_C
- tclM (AIU53948.1; 264 aa, + strand): TclM
- tclN (AIU53949.1; 447 aa, + strand): TclN
- tclP (AIU53950.1; 232 aa, + strand): TclP. predicted role: biosynthetic, additional
- tclU (AIU53951.1; 113 aa, + strand): TclU

References: PMID 25313391